A drug group

## Class
- Neuropsychiatric agent
- DG01491  Muscarinic cholinergic receptor antagonist

The drug group described above: Anticholinergic antiparkinson agent
KEGG drug group DG01745

## Members
- Trihexyphenidyl
- D08638  Trihexyphenidyl (INN)
- D00787  Trihexyphenidyl hydrochloride (JP19/USP)  <JP/US>
- Biperiden
- D00779  Biperiden (JAN/USP/INN)
- D02246  Biperiden hydrochloride (JP19/USP)  <JP>
- D02247  Biperiden lactate (JAN/USP)  <JP>
- Metixene
- D08209  Metixene (INN)
- D01871  Methixene hydrochloride (USAN); Metixene hydrochloride (JAN)
- Procyclidine
- D08425  Procyclidine (INN)
- D00782  Procyclidine hydrochloride (USP)
- Profenamine
- D08426  Profenamine (INN)
- D01118  Profenamine hydrochloride (JAN)
- D03276  Profenamine hibenzate (JAN)
- Dexetimide
- D03711  Dexetimide (USAN/INN)
- D07804  Dexetimide hydrochloride
- D07301  Phenglutarimide (INN)
- Mazaticol
- D08157  Mazaticol (INN)
- D03264  Mazaticol hydrochloride hydrate (JAN)
- D07302  Bornaprine (INN)
- Tropatepine
- D07303  Tropatepine (INN)
- D08653  Tropatepine hydrochloride
- Orphenadrine
- D08305  Orphenadrine (INN)
- D00774  Orphenadrine citrate (USP)  <US>
- D02599  Orphenadrine hydrochloride
- Benzatropine
- D07511  Benzatropine (INN)
- D00778  Benztropine mesylate (USP); Benztropine mesilate (JAN)  <US>
- D04087  Ethybenztropine (USAN); Etybenzatropine (INN)
- Piroheptine
- D08395  Piroheptine (INN)
- D01231  Piroheptine hydrochloride (JAN)
